fatostatin
Sus scrofa, Comparative Toxicogenomics Database, MeSH C545733

Fatostatin results in decreased expression of mRNA:
- ACACA, FASN (PMID 25827716)

Interactions in context:
- fatostatin affects the reaction [MLXIP protein affects the reaction [T0901317 results in increased expression of ACACA mRNA]] (PMID 25827716)
- fatostatin affects the reaction [MLXIP protein affects the expression of FASN mRNA] (PMID 25827716)
- MLXIP protein affects the reaction [fatostatin results in increased expression of FASN mRNA] (PMID 25827716)
- MLXIP protein affects the reaction [T0901317 inhibits the reaction [fatostatin results in decreased expression of FASN mRNA]] (PMID 25827716)
- T0901317 affects the reaction [fatostatin affects the reaction [MLXIP protein affects the expression of FASN mRNA]] (PMID 25827716)
- T0901317 inhibits the reaction [fatostatin results in decreased expression of FASN mRNA] (PMID 25827716)

Effects on cell and tissue processes:
- fatostatin affects the reaction [MLXIP protein affects lipid biosynthetic process], in Adipocytes, Cells, Cultured (PMID 25827716)
- fatostatin affects the reaction [T0901317 affects the reaction [MLXIP protein affects lipid biosynthetic process]], in Adipocytes, Cells, Cultured (PMID 25827716)
- fatostatin inhibits the reaction [T0901317 results in increased lipid biosynthetic process], in Adipocytes, Cells, Cultured (PMID 25827716)
- fatostatin results in decreased lipid biosynthetic process, in Adipocytes, Cells, Cultured (PMID 25827716)
- MLXIP protein affects the reaction [fatostatin results in decreased lipid biosynthetic process], in Adipocytes, Cells, Cultured (PMID 25827716)
- MLXIP protein affects the reaction [T0901317 inhibits the reaction [fatostatin results in decreased lipid biosynthetic process]], in Adipocytes, Cells, Cultured (PMID 25827716)
- T0901317 affects the reaction [fatostatin affects the reaction [MLXIP protein affects lipid biosynthetic process]], in Adipocytes, Cells, Cultured (PMID 25827716)
- T0901317 inhibits the reaction [fatostatin results in decreased lipid biosynthetic process], in Adipocytes, Cells, Cultured (PMID 25827716)
